Pathway figure: Insulin and the PI3K/AKT Signaling Pathway Regulate Ribonuclease 7 Expression in the Human Urinary Tract
Paper: Insulin and the PI3K/AKT Signaling Pathway Regulate Ribonuclease 7 Expression in the Human Urinary Tract. Tad Eichler, et al. Kidney Int. ;90(3):568-579. PMC5576060, Figure 1
Candidate Homo sapiens genes, from OCR of the figure and alias matching: IRS4, IRS1, IRS2, MTOR

Caption: When insulin enters the bloodstream and binds to its receptor, members of the insulin receptor substrate (IRS) family are activated. IRS, in turn, activates tyrosine kinase adaptor molecules on the cell membrane that recruit class I PI3K to the receptor complex. After receptor engagement, PI3K phosphorylates phosphatidylinositol 4,5 bisphosphonate (PIP2) to generate phosphatidylinositol 3,4,5 triphosphate (PIP3) as a second messenger to recruit and activate downstream targets including AKT. AKT, also referred to as Protein Kinase B, is the key downstream effector of PI3K.
